# HMOX1
Type: protein
Organism: Homo sapiens
Identifier: P09601
Protein name: Heme oxygenase 1

Curated causal relations that act on it:
1. NFE2L2 (Nuclear factor erythroid 2-related factor 2) up-regulates the quantity of HMOX1 by transcriptional regulation (indirect).
  Evidence (PMID 31257023; Homo sapiens): Nrf2 accumulation in lung cancers causes the stabilization of Bach1 by inducing Ho1, the enzyme catabolizing heme.
2. NFE2L2 (Nuclear factor erythroid 2-related factor 2) increases the expression of HMOX1 by transcriptional regulation.
  Evidence (PMID 24024136; Homo sapiens): In both models, the inducer-modified and Nrf2-bound Keap1 is inactivated and, consequently, newly synthesized Nrf2 proteins bypass Keap1 and translocate into the nucleus, bind to the ARE and drive the expression of Nrf2 target genes such as NAD(P)H quinone oxidoreductase 1 (NQO1), heme oxygenase 1 (HMOX1), glutamate-cysteine ligase (GCL) and glutathione S transferases (GSTs).
  Evidence (PMID 39534872; Homo sapiens): NFE2L2 is stabilized and translocates to the nucleus, where it dimerizes with sMAF proteins. This complex binds to AREs to mediate the transcription of genes involved in iron metabolism, GSH metabolism, and ROS detoxification.Heme oxygenase 1 (HMOX1, also known as HO-1), an NFE2L2-dependent inducible enzyme, plays a crucial role in the degradation of heme, a pro-oxidant, into three biologically active products: biliverdin, free iron, and carbon monoxide
3. PRDM2 (PR domain zinc finger protein 2) increases the expression of HMOX1 by transcriptional regulation (indirect).
  Evidence (PMID 8654390; Homo sapiens; 2): We show that a portion of MTB-Zf, including an N-terminal zinc-finger domain, binds in vitro to MTE and that the transient coexpression of MTB-Zf cDNA leads to transativation of the heme-oxygenase-1 gene promoter.
4. BACH1 (Transcription regulator protein BACH1) down-regulates the quantity of HMOX1 by transcriptional regulation.
  Evidence (PMID 14747657; Homo sapiens): These results indicate that ho-1 regulation involves a competition between the activator Nrf2 and the Bach1 repressor for interactions with the small Maf proteins.
5. AKT (protein family: AKT1, AKT2, AKT3) acts, with unknown effect, on HMOX1 by phosphorylation at Ser188 (LYRSRMNsLEMTPAV).
  Evidence (PMID 15581622; Homo sapiens, HEK-293 cell): We have identified a putative consensus sequence for phosphorylation by akt/pkb of ho-1 at ser188. although the changes in activity are small, this study provides the first evidence for a role of the survival kinase akt in the regulation of ho-1.
6. AKT1 (RAC-alpha serine/threonine-protein kinase) acts, with unknown effect, on HMOX1 by phosphorylation at Ser188 (LYRSRMNsLEMTPAV).
  Evidence (PMID 15581622; Homo sapiens, HEK-293 cell): We have identified a putative consensus sequence for phosphorylation by akt/pkb of ho-1 at ser188. although the changes in activity are small, this study provides the first evidence for a role of the survival kinase akt in the regulation of ho-1.